Organism: Homo sapiens
Source: HTRIdb
Content: experimentally verified transcription factor binding to human genes, grouped by technique and paper

Electrophoretic Mobility Shift Assay, PMID 21393444 (1):
- POR (cytochrome p450 oxidoreductase)

Electrophoretic Mobility Shift Assay, PMID 9709914 (1):
- CGA (glycoprotein hormones, alpha polypeptide)

Transcription factor: THRA (thyroid hormone receptor alpha)
